superpathway of dimethylsulfone degradation

Organisms with evidence: Arthrobacter methylotrophus, Arthrobacter sulfonivorans, Hyphomicrobium sulfonivorans
Source: MetaCyc
The source copy stores no step order; order and directions below are inferred from shared metabolites.

Identifier: PWY-6072
Pathway class: Sulfur Compound Metabolism
Sub-pathways: dimethyl sulfide degradation I
Expected taxonomic range: Bacteria
References: PMID 10896224, 11807567

Summary:
dimethyl sulfone is a major product of the chemical oxidation in the atmosphere of the principal biogenic sulfur gas, dimethyl sulfide (DMS). It is also produced by enzymatic oxidation of DMS (see dimethyl sulfide degradation II (oxidation)).

Several methylophilic organisms can utilize dimethyl sulfone as the only carbon and energy substrate [PMID 10896224]. Three such organisms, namely Arthrobacter methylotrophus, Arthrobacter sulfonivorans and Hyphomicrobium sulfonivorans, have been isolated based on this ability. These organism possess a dimethylsulfone reductase enzyme that reduces dimethyl sulfone to dimethyl sulfoxide (DMSO). Further reduction of DMSO to dimethyl sulfide is followed by monooxygenation to produce methanethiol and formaldehyde, which is incorporated into the cell carbon. The methanethiol is oxidized to yield a second molecule of formaldehyde. The sulfide that is produced is oxidized to sulfate, and used as a sulfur source for biosynthesis [PMID 11807567].

Steps:
1. dimethyl sulfone + NADH + H+ => dimethyl sulfoxide + H2O + NAD+ (EC 1.8.1.17; RXN-9762)
   enzyme: dimethylsulfone reductase, gene not recorded
2. dimethyl sulfoxide + NAD(P)H + H+ => dimethyl sulfide + H2O + NAD(P)+ (EC 1.8.1.M2; RXN-9739)
   enzyme: dimethylsulfoxide reductase, gene not recorded (protein NADH-dependent dimethylsulfoxide reductase)
3. dimethyl sulfide + oxygen + NADH + H+ => methanethiol + formaldehyde + H2O + NAD+ (EC 1.14.13.131; RXN-9740)
   enzyme: dimethylsulfide monooxygenase [Hyphomicrobium sulfonivorans], encoded by dmoA (E9JFX9) + dmoB (E0XCR3); cofactors: Fe2+, Mg2+; inhibited by 8-anilinonaphthalenesulfonate, Pb2+, Cd2+, Hg2+, umbelliferone
4. methanethiol + oxygen + H2O => formaldehyde + hydrogen sulfide + hydrogen peroxide (EC 1.8.3.4; METHANETHIOL-OXIDASE-RXN)
   enzyme: methanthiol oxidase, gene not recorded; inhibited by hydrogen sulfide (noncompetitive)

Genes (2): dmoA, dmoB
